Fam117b: innate immunity interactions
Curated in InnateDB. Organism: Mus musculus.

- Fam117b interacts with Irf8 (physical association; Fam117b dna). chromatin immunoprecipitation array, macrophage, ascites, PMID 21731497